Hypoxia-inducible factor pathway
Disease pathways at the Rat Genome Database Pathway Portal: genes in context—a network approach to understanding the molecular mechanisms of disease. Victoria Petri, et al. Hum Genomics. 2014;8(1):17-17. PMC4191248, Figure 3

Hypoxia-inducible factor pathway. (A) The regular ‘hypoxia inducible factor pathway’. (B) The ‘altered hypoxia inducible factor pathway’.

Possible Homo sapiens genes, matched automatically to the figure's text: HIF1AN, OS9, EP300, VHL, SAT1, AMT, SAT2
